N-Carbamoyl-L-aspartate
KEGG compound C00438

Properties
  Formula: C5H8N2O5
  Exact mass: 176.0433
  Mol weight: 176.13

Reactions
  N-Carbamoyl-L-aspartate + H2O <=> L-Aspartate + CO2 + Ammonia (R00484, EC 3.5.1.7)
  Carbamoyl phosphate + L-Aspartate <=> Orthophosphate + N-Carbamoyl-L-aspartate (R01397, EC 2.1.3.2)
  (S)-Dihydroorotate + H2O <=> N-Carbamoyl-L-aspartate (R01993, EC 3.5.2.3)
  L-5-Carboxymethylhydantoin + H2O <=> N-Carbamoyl-L-aspartate (R02284, EC 3.5.2.4)

Pathways
  Pyrimidine metabolism (map00240)
  Alanine, aspartate and glutamate metabolism (map00250)
  Metabolic pathways (map01100)
  Biosynthesis of cofactors (map01240)

Modules
  De novo pyrimidine biosynthesis, glutamine (+ PRPP) => UMP (M00051)

Cross-references
  PubChem: 3727
  ChEBI: 15859
  KNApSAcK: C00007265
  PDB-CCD: NCD[PDBj]
  J-GLOBAL: J39.568D
